Organism: Acinetobacter baumannii (strain AB0057)

Sub-pathway: CTP from UDP
Step 2 of 2: CTP synthase, gene pyrG (AB57_2232), UniProt B7I920, EC 6.3.4.2
  UTP + L-glutamine + ATP + H2O = CTP + L-glutamate + ADP + phosphate + 2 H(+) [RHEA:26426]
  L-glutamine + H2O = L-glutamate + NH4(+) [RHEA:15889]
  UTP + NH4(+) + ATP = CTP + ADP + phosphate + 2 H(+) [RHEA:16597]
  Regulation: Allosterically activated by GTP, when glutamine is the substrate; GTP has no effect on the reaction when ammonia is the substrate. The allosteric effector GTP functions by stabilizing the protein conformation that binds the tetrahedral intermediate(s) formed during glutamine hydrolysis. Inhibited by the product CTP, via allosteric rather than competitive inhibition.
  Evidence for the pathway: by sequence model

Pathway: CTP biosynthesis via de novo pathway (pyrimidine metabolism) in Acinetobacter baumannii (strain AB0057).
